MNXR201717: reaction in the MetaNetX namespace

Reaction: glutarate [side 1] + succinate [side 2] = glutarate [side 2] + succinate [side 1]
Mass and charge balanced. Transport between compartments.
Compounds:
- glutarate (MNXM1021; chebi:30921), C5H6O4, charge -2, SMILES O=C([O-])CCCC(=O)[O-]
- succinate (MNXM25; chebi:30031), C4H4O4, charge -2, SMILES O=C([O-])CCC(=O)[O-]

The same reaction in each source database:
- Rhea 72359: glutarate(in) + succinate(out) = glutarate(out) + succinate(in)
